Bilateral Wilms Tumor
Organism: Homo sapiens
Source: DisGeNet, disease

Members (28):
- AMER1, ARID1A, ASXL1, BCOR, BCORL1, BRCA2, COL6A3, CTNNB1, DGCR8, DICER1, DROSHA, GLIPR1, GPC3, GPC4, IGF2, MAP3K4, MAX, MLLT1, MYCN, NONO, REST, SIX1, SIX2, TP53, TRIP13, VHL, WT1, XPO5